Heterotrimeric GTP-binding protein coupled receptor signaling pathway (through_G_alpha_s,_cholera_toxin,_adenylate_cyclase_and_cAMP) ( GPCR signaling (cholera toxin) ) (part 1 of 13)
Source: INOH, through Pathway Commons. Organism: Homo sapiens.
The pairs below are inferred automatically from reactions and complexes. Any citations are for those, not for the pair itself. Where INOH names a whole class, such as kinases, every member is listed, tested or not.

Relations between its molecules:
Found in complexes with one another: ADORA1, GNAS, GNB3, GNGT2 [PMID 14734786, 25733868].
Found in complexes with one another: ADORA1, GNAS, GNB5, GNGT2 [PMID 14734786, 25733868].
Found in complexes with one another: ADORA1, AGT [PMID 14734786].
Found in complexes with one another: ADORA1, AREG [PMID 14734786].
Found in complexes with one another: ADORA1, AVP [PMID 14734786].
Found in complexes with one another: ADORA1, BDNF [PMID 14734786].
Found in complexes with one another: ADORA1, BMP10 [PMID 14734786].
Found in complexes with one another: ADORA1, BMP15 [PMID 14734786].
Found in complexes with one another: ADORA1, BMP2 [PMID 14734786].
Found in complexes with one another: ADORA1, BMP3 [PMID 14734786].
Found in complexes with one another: ADORA1, BMP4 [PMID 14734786].
Found in complexes with one another: ADORA1, BMP5 [PMID 14734786].
Found in complexes with one another: ADORA1, BMP6 [PMID 14734786].
Found in complexes with one another: ADORA1, BMP7 [PMID 14734786].
Found in complexes with one another: ADORA1, BMP8B [PMID 14734786].
Found in complexes with one another: ADORA1, BTC [PMID 14734786].
Found in complexes with one another: ADORA1, CALCA [PMID 14734786].
Found in complexes with one another: ADORA1, CALCB [PMID 14734786].
Found in complexes with one another: ADORA1, CCK [PMID 14734786].
Found in complexes with one another: ADORA1, CD40LG [PMID 14734786].
Found in complexes with one another: ADORA1, CD80 [PMID 14734786].
Found in complexes with one another: ADORA1, CD86 [PMID 14734786].
Found in complexes with one another: ADORA1, CGA [PMID 14734786].
Found in complexes with one another: ADORA1, CRH [PMID 14734786].
Found in complexes with one another: ADORA1, CSF2 [PMID 14734786].
Found in complexes with one another: ADORA1, CSF3 [PMID 14734786].
Found in complexes with one another: ADORA1, CXCL8 [PMID 14734786].
Found in complexes with one another: ADORA1, DBI [PMID 14734786].
Found in complexes with one another: ADORA1, DHH [PMID 14734786].
Found in complexes with one another: ADORA1, DLL1 [PMID 14734786].
Found in complexes with one another: ADORA1, DLL3 [PMID 14734786].
Found in complexes with one another: ADORA1, DLL4 [PMID 14734786].
Found in complexes with one another: ADORA1, EDN1 [PMID 14734786].
Found in complexes with one another: ADORA1, EDN2 [PMID 14734786].
Found in complexes with one another: ADORA1, EDN3 [PMID 14734786].
Found in complexes with one another: ADORA1, EGF [PMID 14734786].
Found in complexes with one another: ADORA1, EPO [PMID 14734786].
Found in complexes with one another: ADORA1, EREG [PMID 14734786].
Found in complexes with one another: ADORA1, FASLG [PMID 14734786].
Found in complexes with one another: ADORA1, FGF1 [PMID 14734786].
Found in complexes with one another: ADORA1, FGF10 [PMID 14734786].
Found in complexes with one another: ADORA1, FGF11 [PMID 14734786].
Found in complexes with one another: ADORA1, FGF13 [PMID 14734786].
Found in complexes with one another: ADORA1, FGF14 [PMID 14734786].
Found in complexes with one another: ADORA1, FGF16 [PMID 14734786].
Found in complexes with one another: ADORA1, FGF17 [PMID 14734786].
Found in complexes with one another: ADORA1, FGF18 [PMID 14734786].
Found in complexes with one another: ADORA1, FGF19 [PMID 14734786].
Found in complexes with one another: ADORA1, FGF2 [PMID 14734786].
Found in complexes with one another: ADORA1, FGF20 [PMID 14734786].
Found in complexes with one another: ADORA1, FGF21 [PMID 14734786].
Found in complexes with one another: ADORA1, FGF22 [PMID 14734786].
Found in complexes with one another: ADORA1, FGF23 [PMID 14734786].
Found in complexes with one another: ADORA1, FGF3 [PMID 14734786].
Found in complexes with one another: ADORA1, FGF4 [PMID 14734786].
Found in complexes with one another: ADORA1, FGF5 [PMID 14734786].
Found in complexes with one another: ADORA1, FGF6 [PMID 14734786].
Found in complexes with one another: ADORA1, FGF7 [PMID 14734786].
Found in complexes with one another: ADORA1, FGF8 [PMID 14734786].
Found in complexes with one another: ADORA1, FGF9 [PMID 14734786].
Found in complexes with one another: ADORA1, FSHB [PMID 14734786].
Found in complexes with one another: ADORA1, GAL [PMID 14734786].
Found in complexes with one another: ADORA1, GAST [PMID 14734786].
Found in complexes with one another: ADORA1, GCG [PMID 14734786].
Found in complexes with one another: ADORA1, GDF10 [PMID 14734786].
Found in complexes with one another: ADORA1, GDF11 [PMID 14734786].
Found in complexes with one another: ADORA1, GDF2 [PMID 14734786].
Found in complexes with one another: ADORA1, GDF3 [PMID 14734786].
Found in complexes with one another: ADORA1, GDF5 [PMID 14734786].
Found in complexes with one another: ADORA1, GDF6 [PMID 14734786].
Found in complexes with one another: ADORA1, GDF7 [PMID 14734786].
Found in complexes with one another: ADORA1, GDF9 [PMID 14734786].
Found in complexes with one another: ADORA1, GDNF [PMID 14734786].
Found in complexes with one another: ADORA1, GH1 [PMID 14734786].
Found in complexes with one another: ADORA1, GHRH [PMID 14734786].
Found in complexes with one another: ADORA1, GIP [PMID 14734786].
Found in complexes with one another: ADORA1, GNRH1 [PMID 14734786].
Found in complexes with one another: ADORA1, GRP [PMID 14734786].
Found in complexes with one another: ADORA1, HBEGF [PMID 14734786].
Found in complexes with one another: ADORA1, HGF [PMID 14734786].
Found in complexes with one another: ADORA1, IFNA1 [PMID 14734786].
Found in complexes with one another: ADORA1, IFNA10 [PMID 14734786].
Found in complexes with one another: ADORA1, IFNA13 [PMID 14734786].
Found in complexes with one another: ADORA1, IFNA14 [PMID 14734786].
Found in complexes with one another: ADORA1, IFNA16 [PMID 14734786].
Found in complexes with one another: ADORA1, IFNA17 [PMID 14734786].
Found in complexes with one another: ADORA1, IFNA2 [PMID 14734786].
Found in complexes with one another: ADORA1, IFNA21 [PMID 14734786].
Found in complexes with one another: ADORA1, IFNA4 [PMID 14734786].
Found in complexes with one another: ADORA1, IFNA5 [PMID 14734786].
Found in complexes with one another: ADORA1, IFNA6 [PMID 14734786].
Found in complexes with one another: ADORA1, IFNA7 [PMID 14734786].
Found in complexes with one another: ADORA1, IFNA8 [PMID 14734786].
Found in complexes with one another: ADORA1, IFNB1 [PMID 14734786].
Found in complexes with one another: ADORA1, IFNG [PMID 14734786].
Found in complexes with one another: ADORA1, IFNW1 [PMID 14734786].
Found in complexes with one another: ADORA1, IGF1 [PMID 14734786].
Found in complexes with one another: ADORA1, IGF2 [PMID 14734786].
Found in complexes with one another: ADORA1, IHH [PMID 14734786].
Found in complexes with one another: ADORA1, IL10 [PMID 14734786].
Found in complexes with one another: ADORA1, IL11 [PMID 14734786].
Found in complexes with one another: ADORA1, IL12A [PMID 14734786].
Found in complexes with one another: ADORA1, IL12B [PMID 14734786].
Found in complexes with one another: ADORA1, IL13 [PMID 14734786].
Found in complexes with one another: ADORA1, IL15 [PMID 14734786].
Found in complexes with one another: ADORA1, IL16 [PMID 14734786].
Found in complexes with one another: ADORA1, IL17A [PMID 14734786].
Found in complexes with one another: ADORA1, IL18 [PMID 14734786].
Found in complexes with one another: ADORA1, IL1A [PMID 14734786].
Found in complexes with one another: ADORA1, IL1B [PMID 14734786].
Found in complexes with one another: ADORA1, IL3 [PMID 14734786].
Found in complexes with one another: ADORA1, IL4 [PMID 14734786].
Found in complexes with one another: ADORA1, IL5 [PMID 14734786].
Found in complexes with one another: ADORA1, IL6 [PMID 14734786].
Found in complexes with one another: ADORA1, IL7 [PMID 14734786].
Found in complexes with one another: ADORA1, IL9 [PMID 14734786].
Found in complexes with one another: ADORA1, INHA [PMID 14734786].
Found in complexes with one another: ADORA1, INHBA [PMID 14734786].
Found in complexes with one another: ADORA1, INHBB [PMID 14734786].
Found in complexes with one another: ADORA1, INHBC [PMID 14734786].
Found in complexes with one another: ADORA1, INHBE [PMID 14734786].
Found in complexes with one another: ADORA1, INS [PMID 14734786].
Found in complexes with one another: ADORA1, JAG1 [PMID 14734786].
Found in complexes with one another: ADORA1, JAG2 [PMID 14734786].
Found in complexes with one another: ADORA1, KITLG [PMID 14734786].
Found in complexes with one another: ADORA1, KNG1 [PMID 14734786].
Found in complexes with one another: ADORA1, LEP [PMID 14734786].
Found in complexes with one another: ADORA1, LHB [PMID 14734786].
Found in complexes with one another: ADORA1, LIF [PMID 14734786].
Found in complexes with one another: ADORA1, LTA [PMID 14734786].
Found in complexes with one another: ADORA1, MLN [PMID 14734786].
Found in complexes with one another: ADORA1, MSTN [PMID 14734786].
Found in complexes with one another: ADORA1, NDP [PMID 14734786].
Found in complexes with one another: ADORA1, NGF [PMID 14734786].
Found in complexes with one another: ADORA1, NODAL [PMID 14734786].
Found in complexes with one another: ADORA1, NPPA [PMID 14734786].
Found in complexes with one another: ADORA1, NPY [PMID 14734786].
Found in complexes with one another: ADORA1, NRG1 [PMID 14734786].
Found in complexes with one another: ADORA1, NRG2 [PMID 14734786].
Found in complexes with one another: ADORA1, NRG3 [PMID 14734786].
Found in complexes with one another: ADORA1, NRG4 [PMID 14734786].
Found in complexes with one another: ADORA1, NTF3 [PMID 14734786].
Found in complexes with one another: ADORA1, NTF4 [PMID 14734786].
Found in complexes with one another: ADORA1, OXT [PMID 14734786].
Found in complexes with one another: ADORA1, PDGFA [PMID 14734786].
Found in complexes with one another: ADORA1, PDGFB [PMID 14734786].
Found in complexes with one another: ADORA1, POMC [PMID 14734786].
Found in complexes with one another: ADORA1, PPY [PMID 14734786].
Found in complexes with one another: ADORA1, PRL [PMID 14734786].
Found in complexes with one another: ADORA1, PRLH [PMID 14734786].
Found in complexes with one another: ADORA1, PYY [PMID 14734786].
Found in complexes with one another: ADORA1, SCT [PMID 14734786].
Found in complexes with one another: ADORA1, SHH [PMID 14734786].
Found in complexes with one another: ADORA1, SST [PMID 14734786].
Found in complexes with one another: ADORA1, TAC1 [PMID 14734786].
Found in complexes with one another: ADORA1, TAC3 [PMID 14734786].
Found in complexes with one another: ADORA1, TGFA [PMID 14734786].
Found in complexes with one another: ADORA1, TGFB1 [PMID 14734786].
Found in complexes with one another: ADORA1, TGFB2 [PMID 14734786].
Found in complexes with one another: ADORA1, TGFB3 [PMID 14734786].
Found in complexes with one another: ADORA1, THPO [PMID 14734786].
Found in complexes with one another: ADORA1, TNF [PMID 14734786].
Found in complexes with one another: ADORA1, TNFSF10 [PMID 14734786].
Found in complexes with one another: ADORA1, TRH [PMID 14734786].
Found in complexes with one another: ADORA1, TSHB [PMID 14734786].
Found in complexes with one another: ADORA1, TXLNA [PMID 14734786].
Found in complexes with one another: ADORA1, VEGFA [PMID 14734786].
Found in complexes with one another: ADORA1, VEGFB [PMID 14734786].
Found in complexes with one another: ADORA1, VEGFC [PMID 14734786].
Found in complexes with one another: ADORA1, VEGFD [PMID 14734786].
Found in complexes with one another: ADORA1, VIP [PMID 14734786].
Found in complexes with one another: ADORA1, WNT1 [PMID 14734786].
Found in complexes with one another: ADORA1, WNT10A [PMID 14734786].
Found in complexes with one another: ADORA1, WNT10B [PMID 14734786].
Found in complexes with one another: ADORA1, WNT11 [PMID 14734786].
Found in complexes with one another: ADORA1, WNT16 [PMID 14734786].
Found in complexes with one another: ADORA1, WNT2 [PMID 14734786].
Found in complexes with one another: ADORA1, WNT2B [PMID 14734786].
Found in complexes with one another: ADORA1, WNT3 [PMID 14734786].
Found in complexes with one another: ADORA1, WNT3A [PMID 14734786].
Found in complexes with one another: ADORA1, WNT4 [PMID 14734786].
Found in complexes with one another: ADORA1, WNT5A [PMID 14734786].
Found in complexes with one another: ADORA1, WNT5B [PMID 14734786].
Found in complexes with one another: ADORA1, WNT6 [PMID 14734786].
Found in complexes with one another: ADORA1, WNT7A [PMID 14734786].
Found in complexes with one another: ADORA1, WNT7B [PMID 14734786].
Found in complexes with one another: ADORA1, WNT8A [PMID 14734786].
Found in complexes with one another: ADORA1, WNT8B [PMID 14734786].
Found in complexes with one another: ADORA1, WNT9A [PMID 14734786].
Found in complexes with one another: ADORA1, WNT9B [PMID 14734786].
Found in complexes with one another: ADORA2A, GNAS, GNB3, GNGT2 [PMID 14734786].
Found in complexes with one another: ADORA2A, GNB5 [PMID 14734786].
Found in complexes with one another: ADORA2A, AGT [PMID 14734786].
Found in complexes with one another: ADORA2A, AREG [PMID 14734786].
Found in complexes with one another: ADORA2A, AVP [PMID 14734786].
Found in complexes with one another: ADORA2A, BDNF [PMID 14734786].
Found in complexes with one another: ADORA2A, BMP10 [PMID 14734786].
Found in complexes with one another: ADORA2A, BMP15 [PMID 14734786].
Found in complexes with one another: ADORA2A, BMP2 [PMID 14734786].
Found in complexes with one another: ADORA2A, BMP3 [PMID 14734786].
Found in complexes with one another: ADORA2A, BMP4 [PMID 14734786].
Found in complexes with one another: ADORA2A, BMP5 [PMID 14734786].
Found in complexes with one another: ADORA2A, BMP6 [PMID 14734786].
Found in complexes with one another: ADORA2A, BMP7 [PMID 14734786].
Found in complexes with one another: ADORA2A, BMP8B [PMID 14734786].
Found in complexes with one another: ADORA2A, BTC [PMID 14734786].
Found in complexes with one another: ADORA2A, CALCA [PMID 14734786].
Found in complexes with one another: ADORA2A, CALCB [PMID 14734786].
Found in complexes with one another: ADORA2A, CCK [PMID 14734786].
Found in complexes with one another: ADORA2A, CD40LG [PMID 14734786].
Found in complexes with one another: ADORA2A, CD80 [PMID 14734786].
Found in complexes with one another: ADORA2A, CD86 [PMID 14734786].
Found in complexes with one another: ADORA2A, CGA [PMID 14734786].
Found in complexes with one another: ADORA2A, CRH [PMID 14734786].
Found in complexes with one another: ADORA2A, CSF2 [PMID 14734786].
Found in complexes with one another: ADORA2A, CSF3 [PMID 14734786].
Found in complexes with one another: ADORA2A, CXCL8 [PMID 14734786].
Found in complexes with one another: ADORA2A, DBI [PMID 14734786].
Found in complexes with one another: ADORA2A, DHH [PMID 14734786].
Found in complexes with one another: ADORA2A, DLL1 [PMID 14734786].
Found in complexes with one another: ADORA2A, DLL3 [PMID 14734786].
Found in complexes with one another: ADORA2A, DLL4 [PMID 14734786].
Found in complexes with one another: ADORA2A, EDN1 [PMID 14734786].
Found in complexes with one another: ADORA2A, EDN2 [PMID 14734786].
Found in complexes with one another: ADORA2A, EDN3 [PMID 14734786].
Found in complexes with one another: ADORA2A, EGF [PMID 14734786].
Found in complexes with one another: ADORA2A, EPO [PMID 14734786].
Found in complexes with one another: ADORA2A, EREG [PMID 14734786].
Found in complexes with one another: ADORA2A, FASLG [PMID 14734786].
Found in complexes with one another: ADORA2A, FGF1 [PMID 14734786].
Found in complexes with one another: ADORA2A, FGF10 [PMID 14734786].
Found in complexes with one another: ADORA2A, FGF11 [PMID 14734786].
Found in complexes with one another: ADORA2A, FGF13 [PMID 14734786].
Found in complexes with one another: ADORA2A, FGF14 [PMID 14734786].
Found in complexes with one another: ADORA2A, FGF16 [PMID 14734786].
Found in complexes with one another: ADORA2A, FGF17 [PMID 14734786].
Found in complexes with one another: ADORA2A, FGF18 [PMID 14734786].
Found in complexes with one another: ADORA2A, FGF19 [PMID 14734786].
Found in complexes with one another: ADORA2A, FGF2 [PMID 14734786].
Found in complexes with one another: ADORA2A, FGF20 [PMID 14734786].
Found in complexes with one another: ADORA2A, FGF21 [PMID 14734786].
Found in complexes with one another: ADORA2A, FGF22 [PMID 14734786].
Found in complexes with one another: ADORA2A, FGF23 [PMID 14734786].
Found in complexes with one another: ADORA2A, FGF3 [PMID 14734786].
Found in complexes with one another: ADORA2A, FGF4 [PMID 14734786].
Found in complexes with one another: ADORA2A, FGF5 [PMID 14734786].
Found in complexes with one another: ADORA2A, FGF6 [PMID 14734786].
Found in complexes with one another: ADORA2A, FGF7 [PMID 14734786].
Found in complexes with one another: ADORA2A, FGF8 [PMID 14734786].
Found in complexes with one another: ADORA2A, FGF9 [PMID 14734786].
Found in complexes with one another: ADORA2A, FSHB [PMID 14734786].
Found in complexes with one another: ADORA2A, GAL [PMID 14734786].
Found in complexes with one another: ADORA2A, GAST [PMID 14734786].
Found in complexes with one another: ADORA2A, GCG [PMID 14734786].
Found in complexes with one another: ADORA2A, GDF10 [PMID 14734786].
Found in complexes with one another: ADORA2A, GDF11 [PMID 14734786].
Found in complexes with one another: ADORA2A, GDF2 [PMID 14734786].
Found in complexes with one another: ADORA2A, GDF3 [PMID 14734786].
Found in complexes with one another: ADORA2A, GDF5 [PMID 14734786].
Found in complexes with one another: ADORA2A, GDF6 [PMID 14734786].
Found in complexes with one another: ADORA2A, GDF7 [PMID 14734786].
Found in complexes with one another: ADORA2A, GDF9 [PMID 14734786].
Found in complexes with one another: ADORA2A, GDNF [PMID 14734786].
Found in complexes with one another: ADORA2A, GH1 [PMID 14734786].
Found in complexes with one another: ADORA2A, GHRH [PMID 14734786].
Found in complexes with one another: ADORA2A, GIP [PMID 14734786].
Found in complexes with one another: ADORA2A, GNRH1 [PMID 14734786].
Found in complexes with one another: ADORA2A, GRP [PMID 14734786].
Found in complexes with one another: ADORA2A, HBEGF [PMID 14734786].
Found in complexes with one another: ADORA2A, HGF [PMID 14734786].
Found in complexes with one another: ADORA2A, IFNA1 [PMID 14734786].
Found in complexes with one another: ADORA2A, IFNA10 [PMID 14734786].
Found in complexes with one another: ADORA2A, IFNA13 [PMID 14734786].
Found in complexes with one another: ADORA2A, IFNA14 [PMID 14734786].
Found in complexes with one another: ADORA2A, IFNA16 [PMID 14734786].
Found in complexes with one another: ADORA2A, IFNA17 [PMID 14734786].
Found in complexes with one another: ADORA2A, IFNA2 [PMID 14734786].
Found in complexes with one another: ADORA2A, IFNA21 [PMID 14734786].
Found in complexes with one another: ADORA2A, IFNA4 [PMID 14734786].
Found in complexes with one another: ADORA2A, IFNA5 [PMID 14734786].
Found in complexes with one another: ADORA2A, IFNA6 [PMID 14734786].
Found in complexes with one another: ADORA2A, IFNA7 [PMID 14734786].
Found in complexes with one another: ADORA2A, IFNA8 [PMID 14734786].
Found in complexes with one another: ADORA2A, IFNB1 [PMID 14734786].
Found in complexes with one another: ADORA2A, IFNG [PMID 14734786].
Found in complexes with one another: ADORA2A, IFNW1 [PMID 14734786].
Found in complexes with one another: ADORA2A, IGF1 [PMID 14734786].
Found in complexes with one another: ADORA2A, IGF2 [PMID 14734786].
Found in complexes with one another: ADORA2A, IHH [PMID 14734786].
Found in complexes with one another: ADORA2A, IL10 [PMID 14734786].
Found in complexes with one another: ADORA2A, IL11 [PMID 14734786].
Found in complexes with one another: ADORA2A, IL12A [PMID 14734786].
Found in complexes with one another: ADORA2A, IL12B [PMID 14734786].
Found in complexes with one another: ADORA2A, IL13 [PMID 14734786].
Found in complexes with one another: ADORA2A, IL15 [PMID 14734786].
Found in complexes with one another: ADORA2A, IL16 [PMID 14734786].
Found in complexes with one another: ADORA2A, IL17A [PMID 14734786].
Found in complexes with one another: ADORA2A, IL18 [PMID 14734786].
Found in complexes with one another: ADORA2A, IL1A [PMID 14734786].
Found in complexes with one another: ADORA2A, IL1B [PMID 14734786].
Found in complexes with one another: ADORA2A, IL3 [PMID 14734786].
Found in complexes with one another: ADORA2A, IL4 [PMID 14734786].
Found in complexes with one another: ADORA2A, IL5 [PMID 14734786].
Found in complexes with one another: ADORA2A, IL6 [PMID 14734786].
Found in complexes with one another: ADORA2A, IL7 [PMID 14734786].
Found in complexes with one another: ADORA2A, IL9 [PMID 14734786].
Found in complexes with one another: ADORA2A, INHA [PMID 14734786].
Found in complexes with one another: ADORA2A, INHBA [PMID 14734786].
Found in complexes with one another: ADORA2A, INHBB [PMID 14734786].
Found in complexes with one another: ADORA2A, INHBC [PMID 14734786].
Found in complexes with one another: ADORA2A, INHBE [PMID 14734786].
Found in complexes with one another: ADORA2A, INS [PMID 14734786].
Found in complexes with one another: ADORA2A, JAG1 [PMID 14734786].
Found in complexes with one another: ADORA2A, JAG2 [PMID 14734786].
Found in complexes with one another: ADORA2A, KITLG [PMID 14734786].
Found in complexes with one another: ADORA2A, KNG1 [PMID 14734786].
Found in complexes with one another: ADORA2A, LEP [PMID 14734786].
Found in complexes with one another: ADORA2A, LHB [PMID 14734786].
Found in complexes with one another: ADORA2A, LIF [PMID 14734786].
Found in complexes with one another: ADORA2A, LTA [PMID 14734786].
Found in complexes with one another: ADORA2A, MLN [PMID 14734786].
Found in complexes with one another: ADORA2A, MSTN [PMID 14734786].
Found in complexes with one another: ADORA2A, NDP [PMID 14734786].
Found in complexes with one another: ADORA2A, NGF [PMID 14734786].
Found in complexes with one another: ADORA2A, NODAL [PMID 14734786].
Found in complexes with one another: ADORA2A, NPPA [PMID 14734786].
Found in complexes with one another: ADORA2A, NPY [PMID 14734786].
Found in complexes with one another: ADORA2A, NRG1 [PMID 14734786].
Found in complexes with one another: ADORA2A, NRG2 [PMID 14734786].
Found in complexes with one another: ADORA2A, NRG3 [PMID 14734786].
Found in complexes with one another: ADORA2A, NRG4 [PMID 14734786].
Found in complexes with one another: ADORA2A, NTF3 [PMID 14734786].
Found in complexes with one another: ADORA2A, NTF4 [PMID 14734786].
Found in complexes with one another: ADORA2A, OXT [PMID 14734786].
Found in complexes with one another: ADORA2A, PDGFA [PMID 14734786].
Found in complexes with one another: ADORA2A, PDGFB [PMID 14734786].
Found in complexes with one another: ADORA2A, POMC [PMID 14734786].
Found in complexes with one another: ADORA2A, PPY [PMID 14734786].
Found in complexes with one another: ADORA2A, PRL [PMID 14734786].
Found in complexes with one another: ADORA2A, PRLH [PMID 14734786].
Found in complexes with one another: ADORA2A, PYY [PMID 14734786].
Found in complexes with one another: ADORA2A, SCT [PMID 14734786].
Found in complexes with one another: ADORA2A, SHH [PMID 14734786].
Found in complexes with one another: ADORA2A, SST [PMID 14734786].
Found in complexes with one another: ADORA2A, TAC1 [PMID 14734786].
Found in complexes with one another: ADORA2A, TAC3 [PMID 14734786].
Found in complexes with one another: ADORA2A, TGFA [PMID 14734786].
Found in complexes with one another: ADORA2A, TGFB1 [PMID 14734786].
Found in complexes with one another: ADORA2A, TGFB2 [PMID 14734786].
Found in complexes with one another: ADORA2A, TGFB3 [PMID 14734786].
Found in complexes with one another: ADORA2A, THPO [PMID 14734786].
Found in complexes with one another: ADORA2A, TNF [PMID 14734786].
Found in complexes with one another: ADORA2A, TNFSF10 [PMID 14734786].
Found in complexes with one another: ADORA2A, TRH [PMID 14734786].
Found in complexes with one another: ADORA2A, TSHB [PMID 14734786].
Found in complexes with one another: ADORA2A, TXLNA [PMID 14734786].
Found in complexes with one another: ADORA2A, VEGFA [PMID 14734786].
Found in complexes with one another: ADORA2A, VEGFB [PMID 14734786].
Found in complexes with one another: ADORA2A, VEGFC [PMID 14734786].
Found in complexes with one another: ADORA2A, VEGFD [PMID 14734786].
Found in complexes with one another: ADORA2A, VIP [PMID 14734786].
Found in complexes with one another: ADORA2A, WNT1 [PMID 14734786].
Found in complexes with one another: ADORA2A, WNT10A [PMID 14734786].
Found in complexes with one another: ADORA2A, WNT10B [PMID 14734786].
Found in complexes with one another: ADORA2A, WNT11 [PMID 14734786].
Found in complexes with one another: ADORA2A, WNT16 [PMID 14734786].
Found in complexes with one another: ADORA2A, WNT2 [PMID 14734786].
Found in complexes with one another: ADORA2A, WNT2B [PMID 14734786].
Found in complexes with one another: ADORA2A, WNT3 [PMID 14734786].
Found in complexes with one another: ADORA2A, WNT3A [PMID 14734786].
Found in complexes with one another: ADORA2A, WNT4 [PMID 14734786].
Found in complexes with one another: ADORA2A, WNT5A [PMID 14734786].
Found in complexes with one another: ADORA2A, WNT5B [PMID 14734786].
Found in complexes with one another: ADORA2A, WNT6 [PMID 14734786].
Found in complexes with one another: ADORA2A, WNT7A [PMID 14734786].
Found in complexes with one another: ADORA2A, WNT7B [PMID 14734786].
Found in complexes with one another: ADORA2A, WNT8A [PMID 14734786].
Found in complexes with one another: ADORA2A, WNT8B [PMID 14734786].
Found in complexes with one another: ADORA2A, WNT9A [PMID 14734786].
Found in complexes with one another: ADORA2A, WNT9B [PMID 14734786].
Found in complexes with one another: ADORA2B, GNAS, GNB3, GNGT2 [PMID 14734786].
Found in complexes with one another: ADORA2B, GNB5 [PMID 14734786].
Found in complexes with one another: ADORA2B, AGT [PMID 14734786].
Found in complexes with one another: ADORA2B, AREG [PMID 14734786].
Found in complexes with one another: ADORA2B, AVP [PMID 14734786].
Found in complexes with one another: ADORA2B, BDNF [PMID 14734786].
Found in complexes with one another: ADORA2B, BMP10 [PMID 14734786].
Found in complexes with one another: ADORA2B, BMP15 [PMID 14734786].
Found in complexes with one another: ADORA2B, BMP2 [PMID 14734786].
Found in complexes with one another: ADORA2B, BMP3 [PMID 14734786].
Found in complexes with one another: ADORA2B, BMP4 [PMID 14734786].
Found in complexes with one another: ADORA2B, BMP5 [PMID 14734786].
Found in complexes with one another: ADORA2B, BMP6 [PMID 14734786].
Found in complexes with one another: ADORA2B, BMP7 [PMID 14734786].
Found in complexes with one another: ADORA2B, BMP8B [PMID 14734786].
Found in complexes with one another: ADORA2B, BTC [PMID 14734786].
Found in complexes with one another: ADORA2B, CALCA [PMID 14734786].
Found in complexes with one another: ADORA2B, CALCB [PMID 14734786].
Found in complexes with one another: ADORA2B, CCK [PMID 14734786].
Found in complexes with one another: ADORA2B, CD40LG [PMID 14734786].
Found in complexes with one another: ADORA2B, CD80 [PMID 14734786].
Found in complexes with one another: ADORA2B, CD86 [PMID 14734786].
Found in complexes with one another: ADORA2B, CGA [PMID 14734786].
Found in complexes with one another: ADORA2B, CRH [PMID 14734786].
Found in complexes with one another: ADORA2B, CSF2 [PMID 14734786].
Found in complexes with one another: ADORA2B, CSF3 [PMID 14734786].
Found in complexes with one another: ADORA2B, CXCL8 [PMID 14734786].
Found in complexes with one another: ADORA2B, DBI [PMID 14734786].
Found in complexes with one another: ADORA2B, DHH [PMID 14734786].
Found in complexes with one another: ADORA2B, DLL1 [PMID 14734786].
Found in complexes with one another: ADORA2B, DLL3 [PMID 14734786].
Found in complexes with one another: ADORA2B, DLL4 [PMID 14734786].
Found in complexes with one another: ADORA2B, EDN1 [PMID 14734786].
Found in complexes with one another: ADORA2B, EDN2 [PMID 14734786].
Found in complexes with one another: ADORA2B, EDN3 [PMID 14734786].
Found in complexes with one another: ADORA2B, EGF [PMID 14734786].
Found in complexes with one another: ADORA2B, EPO [PMID 14734786].
Found in complexes with one another: ADORA2B, EREG [PMID 14734786].
Found in complexes with one another: ADORA2B, FASLG [PMID 14734786].
Found in complexes with one another: ADORA2B, FGF1 [PMID 14734786].
Found in complexes with one another: ADORA2B, FGF10 [PMID 14734786].
Found in complexes with one another: ADORA2B, FGF11 [PMID 14734786].
Found in complexes with one another: ADORA2B, FGF13 [PMID 14734786].
Found in complexes with one another: ADORA2B, FGF14 [PMID 14734786].
Found in complexes with one another: ADORA2B, FGF16 [PMID 14734786].
Found in complexes with one another: ADORA2B, FGF17 [PMID 14734786].
Found in complexes with one another: ADORA2B, FGF18 [PMID 14734786].
Found in complexes with one another: ADORA2B, FGF19 [PMID 14734786].
Found in complexes with one another: ADORA2B, FGF2 [PMID 14734786].
Found in complexes with one another: ADORA2B, FGF20 [PMID 14734786].
Found in complexes with one another: ADORA2B, FGF21 [PMID 14734786].
Found in complexes with one another: ADORA2B, FGF22 [PMID 14734786].
Found in complexes with one another: ADORA2B, FGF23 [PMID 14734786].
Found in complexes with one another: ADORA2B, FGF3 [PMID 14734786].
Found in complexes with one another: ADORA2B, FGF4 [PMID 14734786].
Found in complexes with one another: ADORA2B, FGF5 [PMID 14734786].
Found in complexes with one another: ADORA2B, FGF6 [PMID 14734786].
Found in complexes with one another: ADORA2B, FGF7 [PMID 14734786].
Found in complexes with one another: ADORA2B, FGF8 [PMID 14734786].
Found in complexes with one another: ADORA2B, FGF9 [PMID 14734786].

Genes (223): ADORA1, ADORA2A, ADORA2B, AGT, AGTR1, AGTR2, AREG, AVP, BDNF, BMP10, BMP15, BMP2, BMP3, BMP4, BMP5, BMP6, BMP7, BMP8B, BTC, CALCA, CALCB, CCK, CD40LG, CD80, CD86, CGA, CRH, CSF2, CSF3, CXCL8, CXCR1, CXCR2, DBI, DHH, DLL1, DLL3, DLL4, DRD1, DRD2, DRD3, DRD4, DRD5, EDN1, EDN2, EDN3, EGF, EPO, EREG, FASLG, FGF1, FGF10, FGF11, FGF13, FGF14, FGF16, FGF17, FGF18, FGF19, FGF2, FGF20, FGF21, FGF22, FGF23, FGF3, FGF4, FGF5, FGF6, FGF7, FGF8, FGF9, FSHB, FZD1, FZD10, FZD2, FZD3, FZD4, FZD5, FZD6, FZD7, FZD8, FZD9, GAL, GAST, GCG, GDF10, GDF11, GDF2, GDF3, GDF5, GDF6, GDF7, GDF9, GDNF, GH1, GHRH, GIP, GNAS, GNB3, GNB5, GNGT2, GNRH1, GRM1, GRM2, GRM3, GRM4, GRM5, GRM6, GRM7, GRM8, GRP, HBEGF, HGF, IFNA1, IFNA10, IFNA13, IFNA14, IFNA16, IFNA17, IFNA2, IFNA21, IFNA4, IFNA5, IFNA6, IFNA7, IFNA8, IFNB1, IFNG, IFNW1, IGF1, IGF2, IHH, IL10, IL11, IL12A, IL12B, IL13, IL15, IL16, IL17A, IL18, IL1A, IL1B, IL3, IL4, IL5, IL6, IL7, IL9, INHA, INHBA, INHBB, INHBC, INHBE, INS, JAG1, JAG2, KITLG, KNG1, LEP, LHB, LIF, LTA, MLN, MSTN, NDP, NGF, NODAL, NPPA, NPY, NRG1, NRG2, NRG3, NRG4, NTF3, NTF4, OXT, PDGFA, PDGFB, POMC, PPY, PRL, PRLH, PYY, SCT, SHH, SMO, SST, TAC1, TAC3, TGFA, TGFB1, TGFB2, TGFB3, THPO, TNF, TNFSF10, TRH, TSHB, TXLNA, VEGFA, VEGFB, VEGFC, VEGFD, VIP, WNT1, WNT10A, WNT10B, WNT11, WNT16, WNT2, WNT2B, WNT3, WNT3A, WNT4, WNT5A, WNT5B, WNT6, WNT7A, WNT7B, WNT8A, WNT8B, WNT9A, WNT9B